Organism: Mus musculus

Receptors in cell-cell communication lists:
Neo1 (Neogenin): listed by Baccin 2020, Cain 2020, CellTalkDB, ConnectomeDB2025, LIANA mouse consensus, NicheNet v1, OmniPath ligrecextra, Skelly 2018; inferred from the human pair; inhibition; membrane ligand; curators' verdict: correct; PMID 22582881, 15258590, 18485097
Bmpr1b (Bone morphogenetic protein receptor type-1B): listed by Cain 2020, LIANA mouse consensus, OmniPath ligrecextra, Skelly 2018; PMID 32196115
Bmpr2 (Bone morphogenetic protein receptor type-2): listed by Cain 2020, LIANA mouse consensus, OmniPath ligrecextra, Skelly 2018; PMID 32196115
Hjv (Hemojuvelin): listed by Cain 2020, OmniPath ligrecextra, Skelly 2018; PMID 32196115
Tfr2 (Transferrin receptor protein 2): listed by ConnectomeDB2025, LIANA mouse consensus; inferred from the human pair; PMID 22728873
Hfe (Hereditary hemochromatosis protein homolog): listed by LIANA mouse consensus

Ligand: Rgma
Protein name: Repulsive guidance molecule A